Organism: Trichodesmium erythraeum (strain IMS101)

Sub-pathway: N-acetyl-alpha-D-glucosamine 1-phosphate from alpha-D-glucosamine 6-phosphate (route II)
Step 2 of 2: Bifunctional protein GlmU, gene glmU (Tery_0560), UniProt Q118R6, EC 2.7.7.23, 2.3.1.157
  alpha-D-glucosamine 1-phosphate + acetyl-CoA = N-acetyl-alpha-D-glucosamine 1-phosphate + CoA + H(+) [RHEA:13725]
  N-acetyl-alpha-D-glucosamine 1-phosphate + UTP + H(+) = UDP-N-acetyl-alpha-D-glucosamine + diphosphate [RHEA:13509]
  Cofactors: Mg(2+)
  Location: Cytoplasm
  Evidence for the pathway: by sequence model

Sub-pathway: UDP-N-acetyl-alpha-D-glucosamine from N-acetyl-alpha-D-glucosamine 1-phosphate
Step 1 of 1: Bifunctional protein GlmU, gene glmU (Tery_0560), UniProt Q118R6, EC 2.7.7.23, 2.3.1.157
  alpha-D-glucosamine 1-phosphate + acetyl-CoA = N-acetyl-alpha-D-glucosamine 1-phosphate + CoA + H(+) [RHEA:13725]
  N-acetyl-alpha-D-glucosamine 1-phosphate + UTP + H(+) = UDP-N-acetyl-alpha-D-glucosamine + diphosphate [RHEA:13509]
  Cofactors: Mg(2+)
  Location: Cytoplasm
  Function: Catalyzes the last two sequential reactions in the de novo biosynthetic pathway for UDP-N-acetylglucosamine (UDP-GlcNAc). The C-terminal domain catalyzes the transfer of acetyl group from acetyl coenzyme A to glucosamine-1-phosphate (GlcN-1-P) to produce N-acetylglucosamine-1-phosphate (GlcNAc-1-P), which is converted into UDP-GlcNAc by the transfer of uridine 5-monophosphate (from uridine 5-triphosphate), a reaction catalyzed by the N-terminal domain.
  Evidence for the pathway: by sequence model

Pathway: UDP-N-acetyl-alpha-D-glucosamine biosynthesis (nucleotide-sugar biosynthesis) in Trichodesmium erythraeum (strain IMS101).
